CTP biosynthesis via de novo pathway in Helicobacter hepaticus (strain ATCC 51449 / 3B1)

Class: Pyrimidine metabolism

Sub-pathway: UDP from UMP (UMPK route)
Step 1 of 1: Uridylate kinase, gene pyrH (HH_0833), UniProt Q7VHX9, EC 2.7.4.22
  UMP + ATP = UDP + ADP [RHEA:24400]
  Regulation: Allosterically activated by GTP. Inhibited by UTP.
  Location: Cytoplasm
  Function: Catalyzes the reversible phosphorylation of UMP to UDP.
  Evidence for the pathway: by sequence model

Sub-pathway: CTP from UDP
Step 2 of 2: CTP synthase, gene pyrG (HH_1350), UniProt Q7VGH1, EC 6.3.4.2
  UTP + L-glutamine + ATP + H2O = CTP + L-glutamate + ADP + phosphate + 2 H(+) [RHEA:26426]
  L-glutamine + H2O = L-glutamate + NH4(+) [RHEA:15889]
  UTP + NH4(+) + ATP = CTP + ADP + phosphate + 2 H(+) [RHEA:16597]
  Regulation: Allosterically activated by GTP, when glutamine is the substrate; GTP has no effect on the reaction when ammonia is the substrate. The allosteric effector GTP functions by stabilizing the protein conformation that binds the tetrahedral intermediate(s) formed during glutamine hydrolysis. Inhibited by the product CTP, via allosteric rather than competitive inhibition.
  Evidence for the pathway: by sequence model
